calcium magnesium carbonate
Homo sapiens, Comparative Toxicogenomics Database, MeSH C028042

Calcium magnesium carbonate results in increased expression of mRNA:
- BAX, CASP3, CASP9, TP53 (PMID 25663373)

Calcium magnesium carbonate results in increased activity of protein:
- CASP3, CASP9 (PMID 25663373)

Calcium magnesium carbonate results in decreased expression of mRNA:
- BCL2 (PMID 25663373)

Effects on cell and tissue processes:
- calcium magnesium carbonate results in increased cell death, in Hep G2 Cells (PMID 25663373)
- calcium magnesium carbonate results in increased cell death, in Larynx, Epithelial Cells, Cell Line (PMID 25663373)
- calcium magnesium carbonate results in decreased cell growth, in Hep G2 Cells (PMID 25663373)
- calcium magnesium carbonate results in decreased cell growth, in Larynx, Epithelial Cells, Cell Line (PMID 25663373)
- calcium magnesium carbonate results in decreased glutathione biosynthetic process, in Hep G2 Cells (PMID 25663373)
- calcium magnesium carbonate results in decreased glutathione biosynthetic process, in Larynx, Epithelial Cells, Cell Line (PMID 25663373)
- calcium magnesium carbonate results in increased lipid catabolic process, in Larynx, Epithelial Cells, Cell Line (PMID 25663373)
- calcium magnesium carbonate results in increased lipid catabolic process, in Hep G2 Cells (PMID 25663373)
- calcium magnesium carbonate results in increased reactive oxygen species biosynthetic process, in Hep G2 Cells (PMID 25663373)
- calcium magnesium carbonate results in increased reactive oxygen species biosynthetic process, in Larynx, Epithelial Cells, Cell Line (PMID 25663373)
